Possible Homo sapiens genes, matched automatically to the figure's text: WWP1, SMURF1, PHLPP1, PTEN, DAB2IP

Caption: Regulation of the PI3K/AKT pathway by binding and ubiquitylation of tumor-regulating proteins in gastric cancer. The solid arrows represent activation. β-TRCP promotes PHLPP1 ubiquitination for degradation and then regulates the phosphorylation of AKT. NEDD4 and WWP1 have the similar functions by promoting the ubiquitination of PTEN. SMURF1 regulates the phosphorylation of PI3K and AKT by ubiquitinating DAB2IP. β-TRCP, β-transducin repeat-containing protein; DAB2IP, DAB2 interacting protein; NEDD4, neural precursor cell expressed developmentally downregulated protein 4; PHLPP1, PH domain leucine-rich repeat-containing protein phosphatase 1; SCF, Skp1/cullin 1/F-box protein complex; SMURF1, Smad ubiquitin regulatory factor 1; WWP1, WW domain containing E3 ubiquitin protein ligase 1; Ub, ubiquitin.
Paper: Functional roles of E3 ubiquitin ligases in gastric cancer. Mingliang Wang, et al. Oncol Lett. 2020 Oct;20(4):22. PMC7405480, F3
Pathway figure: The PI3K/AKT pathway by binding and ubiquitylation of tumor-regulating proteins in gastric cancer
